Compound: 5-epi-alpha-Selinene
KEGG compound C20163
Also called: 5beta-Eudesma-3,11-diene; (2R,4aR,8aS)-1,2,3,4,4a,5,6,8a-Octahydro-4a,8-dimethyl-2-(prop-1-en-2-yl)naphthalene; 8a-epi-alpha-Selinene; (2R,4aR,8aS)-1,2,3,4,4a,5,6,8a-Octahydro-4a,8-dimethyl-2-(1-methylethenyl)naphthalene

## Properties
* Formula: C15H24
* Exact mass: 204.1878
* Mol weight: 204.35

## Reactions
* trans,trans-Farnesyl diphosphate <=> 5-epi-alpha-Selinene + Diphosphate (R09890, EC 4.2.3.90)

## Pathways
* Sesquiterpenoid and triterpenoid biosynthesis (map00909)

## Classification
* Lipids > PR  Prenol lipids > PR01 Isoprenoids > PR0103 C15 isoprenoids (sesquiterpenes) > PR010319 Eudesmane sesquiterpenoids

## Cross-references
* PubChem: 163311906
